4-oxo-2-nonenal
Rattus norvegicus, Comparative Toxicogenomics Database, MeSH C403894

4-oxo-2-nonenal affects the activity of protein:
- Xdh (PMID 20816884)
